# yybS to rplI operon

Organism: Bacillus subtilis 168
Source: SubtiWiki

Genes in order:
1. yybS (BSU_40520): unknown
2. gdpP (BSU_40510): c-di-AMP phosphodiesterase
3. rplI (BSU_40500): ribosomal protein L9 (bL9)
